Pathway figure: Molecular Mechanisms of Chondrocyte Proliferation and Differentiation
Paper: Molecular Mechanisms of Chondrocyte Proliferation and Differentiation. Hui Chen, et al. Front Cell Dev Biol. 2021;9:664168. PMC8194090, F6
Candidate Mus musculus genes, from OCR of the figure and alias matching: ras, Sox9, Runx2

Caption: The FGF signaling pathway in chondrocytes. FGF combines with FGFR to activate the downstream cascade (RAS-MAPK and PI3K-AKT), and then the expression of Sox9 and Runx2 is regulated. FGF can suppress BMP/Smad signaling via MAPK signaling in chondrocytes development.
